Pathway figure: Nrf2 and SIRT1 signaling pathways regulation by antioxidants
Paper: Oxidative Stress, Reductive Stress and Antioxidants in Vascular Pathogenesis and Aging. Mitko Mladenov, et al. Antioxidants (Basel). 2023 May;12(5). PMC10215600, F1
Automatic matches of the figure's words to Homo sapiens gene names (unchecked): PTEN, KEAP1, SIRT1, FOXO3, MT3

Caption: Nrf2 and SIRT1 signaling pathways regulation by antioxidants. (A) At optimal conditions, Nrf2 forms a KEAP1-ubiquitin complex, which downregulates Nrf2 via proteasomal degradation. Nrf2 activity is also inhibited by PTEN. This phosphatase decreases 3-phosphoinositides (PIP3) by conversion into PIP2, and the downstream Akt-GSK3β are not activated. The small amount of Nrf2 cannot be phosphorylated and translocated into the nucleus. Another mechanism of antioxidants involves SIRT1/FOXOa3 and the PGC1α pathway by expression of the antioxidant defense genes and mitochondrial biogenesis. (B) With physiological doses of antioxidants, KEAP1 is oxidized and the Nrf2 complex is destroyed, which results in an increased amount of Nrf2. PTEN is also suppressed and, thus, activates the previously described pathway with the following translocation of Nrf2 into the nucleus. Phosphorylated Nrf2 binds to the electrophile response element (EpRE) that starts the expression of the phase II antioxidant enzymes. Metabolic stress activates the Nrf2 pathway in the same manner. Moderate physical exercise stimulates both Nrf2 and SIRT1 signaling. Melatonin exerts its antioxidant effects through receptor-mediated transcriptional activity and after diffusion in the cytosol via several different pathways
